m-xylene degradation (anaerobic)

Source: MetaCyc pathway diagram

Identifier: PWY-142

Processes:
1. H2O + coenzyme A + (3-methylphenyl)itaconyl-CoA + A => 3-methylbenzoyl-CoA + A(H2) + succinyl-CoA
2. fumarate + m-xylene => (3-methylbenzyl)succinate
   catalysed by: BSS (BssA, BssC, BssB)
3. succinyl-CoA + (3-methylbenzyl)succinate => (3-methylbenzyl)succinyl-CoA + succinate
4. A + (3-methylbenzyl)succinyl-CoA => A(H2) + (3-methylphenyl)itaconyl-CoA
